Target: LETM2
Organism: Homo sapiens
Identifier: Q2VYF4
Protein name: LETM1 domain-containing protein LETM2, mitochondrial

Regulation collected from pathway and interaction resources:
1. AR (Androgen receptor) regulates transcription of LETM2 [HTRIdb; PMID 20610535]
2. FOXP3 (Forkhead box protein P3) regulates transcription of LETM2 [HTRIdb; PMID 20554955]

Intercellular roles and location: intracellular, receptor, transmembrane, transmembrane predicted